Organism: Mus musculus
Source: iPTMnet
Note: the organism is that of the substrates

Substrates (phosphorylation sites) (1):
- Naca (nascent polypeptide-associated complex alpha polypeptide): S43 (UniProt); PMID 15299025

Enzyme: ILK1
